Na transport in Acinetobacter baumannii ATCC 19606 = CIP 70.34 = JCM 6841
Subsystem of Curated model of A. baumannii ATCC 19606 (BioModels MODEL2406250008), a genome-scale metabolic model of Acinetobacter baumannii ATCC 19606 = CIP 70.34 = JCM 6841. It holds 1 reaction and 7 genes.

1. Sodium:proton symporter (R792)
   External Sodium cation [extracellular] + External H+ [extracellular] -> Sodium cation [cytoplasm] + H+ [cytoplasm]
   Genes: PROKKA_01426 or PROKKA_03210 or PROKKA_00995 or PROKKA_01356 or PROKKA_00198 or PROKKA_01427 or PROKKA_01164